Acox3 (MGI:MGI:1933156)
GO-CAM causal activity model. Organism: Mus musculus.

Annotated activities:
- Acox3 acts causally upstream of or within fatty acid beta-oxidation [author statement supported by traceable reference: PMID 10806321]
- Acox3 has pristanoyl-CoA oxidase activity [author statement supported by traceable reference: PMID 10806321]
Other statements:
- Acox3 (located in mitochondrion) [high throughput direct assay: PMID 18614015]
- Acox3 (located in peroxisomal matrix) [author statement supported by traceable reference: PMID 10806321]